Jasmonic acid signaling

Organism: Oryza sativa
Source: Plant Reactome R-OSA-6787011

Part of: Hormone signaling, transport, and metabolism

Jasmonates are highly significant signaling molecules which regulate biotic and abiotic stress responses and as well as developmental events in plants.
References, PMID: 25731753, 25859250, 23558912, 25617318, 25443311

Steps (the source gives no order; links and order are inferred where one step's product is used by another):

(1) Nuclear uptake of JAZ
JAZ [cytosol] -> JAZ [nucleoplasm]
Where:
  JAZ = any of JAZ (Os02g0148500) (GATA17), JAZ (Os03g0180800) (TIFY11A), JAZ (Os03g0180900) (TIFY11C), JAZ (Os03g0181100) (TIFY11A), JAZ (Os03g0396500) (TIFY11G), JAZ (Os03g0402800) (TIFY10A), JAZ (Os03g0684000) (GATA18), JAZ (Os03g0734900) (GATA19), JAZ (Os04g0395800) (TIFY9), JAZ (Os04g0653000), JAZ (Os07g0153000) (TIFY5), JAZ (Os07g0615200) (TIFY10B), JAZ (Os08g0428400) (TIFY6A), JAZ (Os09g0401300) (TIFY6B), JAZ (Os09g0439200) (TIFY10C), JAZ (Os10g0391400) (TIFY11E), JAZ (Os10g0392400) (TIFY11D)
Next: step 2, step 8, step 9

(2) JAZ binds MYC like
In the absence of JA JAZ binds to MYC like JAZ interacting proteins
JAZ + MYC like -> JAZ/MYC complex
Compartment: nucleoplasm
Where:
  MYC like = any of MYC like (OS01G0235700), MYC like (OS01G0705700), MYC2, MYC like (Os09g0519100)
  JAZ/MYC complex = complex of JAZ, MYC like
Next: step 3, step 7

(3) JAZ/MYC binds NINJA
JAZ bound to MYC recruits NINJA
JAZ/MYC complex + NINJA -> JAZ/MYC/NINJA complex
Compartment: nucleoplasm
Where:
  NINJA = any of NINJA (Os03g0209900), NINJA (Os03g0419100) (NINJA3), NINJA (Os05g0558800) (NINJA4), NINJA (Os07g0602900) (NINJA2)
  JAZ/MYC/NINJA complex = complex of JAZ/MYC complex, NINJA
Next: step 4

(4) JAZ/MYC/NINJA binds TPL
In the abscence of JA, JAZ interacts with MYC, and there by JAZ is enabled to recruit NINJA which binds to the transcription repressor TPL
JAZ/MYC/NINJA complex + TPL -> JAZ/MYC/NINJA/TPL complex
Compartment: nucleoplasm
Where:
  TPL = any of TPL (Os01g0254100) (TPR1), TPL (Os08g0162100) (TPR2)
  JAZ/MYC/NINJA/TPL complex = complex of JAZ/MYC/NINJA complex, TPL
Next: step 5

(5) JAZ/MYC/NINJA/TPL binds HDA19
JAZ/MYC/NINJA/TPL complex + HDA19 like -> JAZ/MYC/NINJA/TPL - HDA19
Compartment: nucleoplasm
Where:
  HDA19 like = any of HDA19 (OS02G0214900) (HDAC3), HDA19 (OS02G0215200) (HDAC2), HDA19 (OS06G0583400) (HDAC1), HDA19 (Os08g0344100)
  JAZ/MYC/NINJA/TPL - HDA19 = complex of JAZ/MYC/NINJA/TPL complex, HDA19 like
Next: step 6

(6) MYC induced transcription of JA induced genes
JAZ binds to MYC, recruits NINJA, which interacts with TPL and TPL interacts with and represses HDA19 and thereby represses the MYC induced transcription of JA responsive genes including OsOPR.
MYC like -> MYC induced transcription
Compartment: nucleoplasm
Negative regulators: JAZ/MYC/NINJA/TPL - HDA19

(7) Transcription of OsOPR
Transcription of the JA biosynthetic genes OsOPR
Transcription of the JA biosynthetic genes OsOPR is positively regulated by MYC-like transcription factor.
JAZ binds to MYC, recruits NINJA, which interacts with TPL and TPL interacts with and represses HDA19 and thereby represses the MYC induced transcription of JA responsive genes including OsOPR.
OsOPR (12-oxophytodienoate reductase) -> Transcription of OsOPR
Compartment: nucleoplasm
Activators (+): MYC like
Negative regulators: JAZ/MYC complex
Where:
  OsOPR (12-oxophytodienoate reductase) = any of OsOPR3 (Os06g0216000), OsOPR7 (Os08g0459600)

(8) EIN3/EILI [cytosol] EIN3/EIL1 induced transcription [nucleoplasm]
JAZ represses EIN3/EIL1 induced downstream processes (including upregulation of ERF and consequent upregulation of PDF2.1 like transcription)
EIN3/EILI [cytosol] -> EIN3/EIL1 induced transcription [nucleoplasm]
Negative regulators: JAZ [nucleoplasm]
Where:
  EIN3/EILI = any of EIN3/EILI (Os09g0490200), EIN3/EILI (Os03g0324300), EIN3/EILI (Os07g0685700) (EIL2), EIN3/EILI (Os08g0508700)

(9) SLR1 (Os03g0707600) [cytosol] Transcription repression by SLR1 [nucleoplasm]
SLR1 (Os03g0707600) [cytosol] -> Transcription repression by SLR1 [nucleoplasm]
Negative regulators: JAZ [nucleoplasm]

(10) Jasmonate conjugation
conjugation of Jasmonate with L-isoleucine
(-)-jasmonate + ATP + L-Ile -> Jasmonyl-isoleucine + AMP + PPi
Compartment: cytosol
Catalysed by: Jasmonyl-isoleucine synthetase, ligase activity, forming carbon-nitrogen bonds (EC 6.3)
Where:
  L-Ile = L-isoleucine zwitterion
  Jasmonyl-isoleucine = (-)-Jasmonoyl-L-isoleucine
  Jasmonyl-isoleucine synthetase = any of JAR1 (Os01g0221100) (GH3.3), JAR1 (Os05g0143800) (GH3.6), JAR1 (Os05g0586200) (GH3.5), JAR1 (Os11g0186500) (GH3.12)
Next: step 11

(11) COI1 binds JA-Ile conjugate
COI1 a Fbox protein act as the JA receptor and binds to JA-Ile conjugate
COI1 [cytosol] + Jasmonyl-isoleucine [cytosol] -> COI1 bound to JA-Ile [cytoplasm]
Where:
  COI1 = any of Os01g0853400, Os03g0265500 (COI2), Os05g0449500 (COI1B)
  COI1 bound to JA-Ile = complex of jasmonoyl-isoleucine, COI1
  jasmonoyl-isoleucine = (-)-Jasmonoyl-L-isoleucine
Next: step 12, step 13

(12) Ubiquitination and proteosomal degradation of JAV1
JAV1 is subjected to ubiquitination and proteopsomal degradation by an unidentified E3 ligase but in the presence of JA-Ile in a COI1 dependant manner
Inputs: JAV1
Compartment: cytosol
Activators (+): COI1 bound to JA-Ile [cytoplasm]
Where:
  JAV1 = any of JAV1 (Os02g0173200), JAV1 (Os03g0320500) (Os03g0320600), JAV1 (Os03g0387300), JAV1 (Os06g0666400), JAV1 (Os07g0686600), JAV1 (Os08g0409500), JAV1 (Os09g0365000)
References, PMID: 24871256, 23958655, 23706819

(13) Ubiquitination and proteosomal degradation of JAZ
COI1 bound to JA-Ille interacts with JAZ leading to ubiquitination and degradation of JAZ proteins
Inputs: JAZ
Compartment: cytosol
Activators (+): COI1 bound to JA-Ile [cytoplasm]
References, PMID: 18261950, 25617318, 21963667

(14) Nuclear uptake of JAV1
JAV1 [cytosol] -> JAV1 [nucleoplasm]
Next: step 15

(15) JAV1 binds WRKY
JAV1 interacts with WRKYs
JAV1 + WRKY -> JAV1 - WRKY
Compartment: nucleoplasm
Where:
  WRKY = any of WRKY1 (Os01g0246700), OSWRKY24, WRKY28 (Os01g0714800), WRKY36 (Os04g0545000), WRKY42 (Os11g0117500), WRKY45-1 (Os05g0322900), WRKY68 (Os04g0605100), WRKY69 (Os08g0386200), WRKY70 (Os06g0474800) (LOC4341032), OSWRKY71, WRKY72 (Os11g0490900), WRKY79 (Os03g0335200), WRKY9 (Os01g0289666)
  JAV1 - WRKY = complex of JAV1, WRKY
Next: step 16

(16) WRKY driven defense response [nucleoplasm]
JAV1 is a VQ motif containing protein which in the absence of JA is subjected to proteosomal degradation in a COL1 dependant (but down stream of COL1) manner. In the absence of JA, JAV1 interact with WRKY proteins to supress their defense response
Outputs: WRKY driven defense response
Compartment: nucleoplasm
Negative regulators: JAV1 - WRKY
References, PMID: 24871256, 23958655, 25711704, 23706819

(17) Transcription of PDF 2.1 like
Ethylene induced transcription of PDF2.1 via EIN3 and ERF is repressed by JAZ, by latter repressing EIN3
Outputs: PDF 2.1 Like
Compartment: nucleoplasm
Activators (+): ORA59/ERF Like
Where:
  PDF 2.1 Like = any of PDF2.1 Like (Os03g0130300), PDF2.1 Like (Os04g0189400), PDF2.1 like (Os02g0171900), PDF2.1 like (Os02g0629800) (CAL1)
  ORA59/ERF Like = any of ORA59/ERF Like (Os03g0860100), ORA59/ERF Like (Os03g0150200), ORA59/ERF Like (Os04g0257500), ORA59/ERF Like (Os09g0572000) (LOC9266123)

(18) ORA59/ERF Like [nucleoplasm] upregulation of ERF [nucleoplasm]
ORA59/ERF Like -> upregulation of ERF
Compartment: nucleoplasm
Activators (+): EIN3/EILI [cytosol]

Participating genes (73): CAL1, COI1B, COI2, EIL2, GATA17, GATA18, GATA19, GH3.12, GH3.3, GH3.5, GH3.6, HDAC1, HDAC2, HDAC3, LOC4341032, LOC9266123, MYC2, NINJA2, NINJA3, NINJA4, OPR3, OPR7, Os01g0235700, Os01g0246700, Os01g0289666, Os01g0705700, Os01g0714800, Os01g0853400, Os02g0171900, Os02g0173200, Os03g0130300, Os03g0150200, Os03g0209900, Os03g0320600, Os03g0324300, Os03g0335200, Os03g0387300, Os03g0860100, Os04g0189400, Os04g0257500, Os04g0545000, Os04g0605100, Os04g0653000, Os06g0666400, Os07g0686600, Os08g0344100, Os08g0386200, Os08g0409500, Os08g0508700, Os09g0365000, Os09g0370500, Os09g0490200, Os09g0519100, Os11g0117500, Os11g0490900, SLR1, TIFY10A, TIFY10B, TIFY10C, TIFY11A, TIFY11C, TIFY11D, TIFY11E, TIFY11G, TIFY5, TIFY6A, TIFY6B, TIFY9, TPR1, TPR2, WRKY24, WRKY45-1, WRKY71